Equation: alpha-D-glucosamine 6-phosphate + H2O = beta-D-fructose 6-phosphate + NH4(+)
Participants:
- alpha-D-glucosamine 6-phosphate [α-D-glucosamine 6-phosphate(1−)]: CHEBI:75989; formula C6H13NO8P, charge -1; SMILES [NH3+][C@@H]1[C@@H](O)[C@H](O)[C@@H](COP(=O)([O-])[O-])O[C@@H]1O
- H2O [water]: CHEBI:15377; formula H2O, charge 0; SMILES O
- beta-D-fructose 6-phosphate [β-D-fructofuranose 6-phosphate(2−)]: CHEBI:57634; formula C6H11O9P, charge -2; SMILES O=P([O-])([O-])OC[C@H]1O[C@](O)(CO)[C@@H](O)[C@@H]1O
- NH4(+) [ammonium]: CHEBI:28938; formula H4N, charge 1; SMILES [NH4+]
Reaction SMILES (left to right): [NH3+][C@@H]1[C@@H](O)[C@H](O)[C@@H](COP(=O)([O-])[O-])O[C@@H]1O.[H]O[H]>>O=P([O-])([O-])OC[C@H]1O[C@](O)(CO)[C@@H](O)[C@@H]1O.[H][N+]([H])([H])[H]
Status: approved, chemically balanced.

Enzymes curated in Swiss-Prot (287 proteins, 282 organisms):
- Bacillus subtilis (strain 168): gamA (O31458; by sequence model); nagB (O35000; experimental; PMID:15755726)
- Bos taurus (Bovine): GNPDA1 (A4FV08; physiological direction left-to-right and right-to-left; experimental; PMID:9774701); GNPDA2 (Q17QL1; physiological direction left-to-right and right-to-left; by similarity)
- Escherichia coli (strain K12): nagB (P0A759; experimental; PMID:1734962, PMID:2821923)
- Homo sapiens (Human): GNPDA1 (P46926; physiological direction left-to-right and right-to-left; experimental; PMID:21807125, PMID:26887390); GNPDA2 (Q8TDQ7; physiological direction left-to-right and right-to-left; experimental; PMID:12616532, PMID:26887390)
- Shewanella sp. (strain ANA-3): agaS (A0KYQ7; experimental; PMID:22711537)
- Thermococcus kodakarensis (strain ATCC BAA-918 / JCM 12380 / KOD1) (Pyrococcus kodakaraensis (strain KOD1)): glmD (Q5JDU3; experimental; PMID:16199574)
- Acholeplasma laidlawii (strain PG-8A): nagB (A9NEX8; by sequence model)
- Actinobacillus pleuropneumoniae serotype 3 (strain JL03): nagB (B0BSS6; by sequence model)
- Actinobacillus pleuropneumoniae serotype 5b (strain L20): nagB (A3N353; by sequence model)
- Actinobacillus pleuropneumoniae serotype 7 (strain AP76): nagB (B3GZ06; by sequence model)
- Aedes aegypti (Yellowfever mosquito) (Culex aegypti): Gnpda1 (Q16HW7; by similarity)
- Aeromonas hydrophila subsp. hydrophila (strain ATCC 7966 / DSM 30187 / BCRC 13018 / CCUG 14551 / JCM 1027 / KCTC 2358 / NCIMB 9240 / NCTC 8049): nagB (A0KIG3; by sequence model)
- Aeromonas salmonicida (strain A449): nagB (A4SPM2; by sequence model)
- Aliivibrio fischeri (strain ATCC 700601 / ES114) (Vibrio fischeri): nagB (Q5E294; by sequence model)
- Aliivibrio fischeri (strain MJ11) (Vibrio fischeri): nagB (B5FBU7; by sequence model)
- Aliivibrio salmonicida (strain LFI1238) (Vibrio salmonicida (strain LFI1238)): nagB (B6EN78; by sequence model)
- Alkaliphilus metalliredigens (strain QYMF): nagB (A6TVP5; by sequence model)
- Alkaliphilus oremlandii (strain OhILAs) (Clostridium oremlandii (strain OhILAs)): nagB (A8MIX7; by sequence model)
- Anopheles gambiae (African malaria mosquito): Gnpda1 (Q5TNH5; by similarity)
- Arthrobacter sp. (strain FB24): nagB (A0JY49; by sequence model)
- Bacillus anthracis: nagB (Q81MH5; by sequence model)
- Bacillus anthracis (strain A0248): nagB (C3P761; by sequence model)
- Bacillus anthracis (strain CDC 684 / NRRL 3495): nagB (C3LIR9; by sequence model)
- Bacillus cereus (strain 03BB102): nagB (C1EQS8; by sequence model)
- Bacillus cereus (strain AH187): nagB (B7HN32; by sequence model)
- Bacillus cereus (strain AH820): nagB (B7JL33; by sequence model)
- Bacillus cereus (strain ATCC 10987 / NRS 248): nagB (Q731P4; by sequence model)
- Bacillus cereus (strain ATCC 14579 / DSM 31 / CCUG 7414 / JCM 2152 / NBRC 15305 / NCIMB 9373 / NCTC 2599 / NRRL B-3711): nagB (Q819D1; by sequence model)
- Bacillus cereus (strain B4264): nagB (B7H945; by sequence model)
- Bacillus cereus (strain G9842): nagB (B7IWG6; by sequence model)
- Bacillus cereus (strain Q1): nagB (B9IWR7; by sequence model)
- Bacillus cereus (strain ZK / E33L): nagB (Q635M6; by sequence model)
- Bacillus cytotoxicus (strain DSM 22905 / CIP 110041 / 391-98 / NVH 391-98): nagB (A7GS78; by sequence model)
- Bacillus mycoides (strain KBAB4) (Bacillus weihenstephanensis): nagB (A9VFF7; by sequence model)
- Bacillus pumilus (strain SAFR-032): nagB (A8FHS6; by sequence model)
- Bacillus thuringiensis (strain Al Hakam): nagB (A0RI59; by sequence model)
- Bacillus thuringiensis subsp. konkukian (strain 97-27): nagB (Q6HEB2; by sequence model)
- Bacillus velezensis (strain DSM 23117 / BGSC 10A6 / LMG 26770 / FZB42) (Bacillus amyloliquefaciens subsp. plantarum): nagB (A7Z975; by sequence model)
- Bacteroides fragilis (strain ATCC 25285 / DSM 2151 / CCUG 4856 / JCM 11019 / LMG 10263 / NCTC 9343 / Onslow / VPI 2553 / EN-2): nagB (Q5LGU0; by sequence model)
- Bacteroides fragilis (strain YCH46): nagB (Q64XP2; by sequence model)
- Bacteroides thetaiotaomicron (strain ATCC 29148 / DSM 2079 / JCM 5827 / CCUG 10774 / NCTC 10582 / VPI-5482 / E50): nagB (Q8A094)
- Beutenbergia cavernae (strain ATCC BAA-8 / DSM 12333 / CCUG 43141 / JCM 11478 / NBRC 16432 / NCIMB 13614 / HKI 0122): nagB (C5BY94; by sequence model)
- Bifidobacterium longum (strain DJO10A): nagB (B3DQQ9; by sequence model)
- Bifidobacterium longum (strain NCC 2705): nagB (Q8G4N5; by sequence model)
- Bifidobacterium longum subsp. infantis (strain ATCC 15697 / DSM 20088 / JCM 1222 / NCTC 11817 / S12): nagB (B7GQA1; by sequence model)
- Blochmanniella floridana: nagB (Q7VR99; by sequence model)
- Borrelia garinii subsp. bavariensis (strain ATCC BAA-2496 / DSM 23469 / PBi) (Borreliella bavariensis): nagB (Q662L3; by sequence model)
- Borrelia hermsii (strain HS1 / DAH): nagB (B2RZL5; by sequence model)
- Borreliella afzelii (strain PKo) (Borrelia afzelii): nagB (Q0SP13; by sequence model)
- Borreliella burgdorferi (strain ATCC 35210 / DSM 4680 / CIP 102532 / B31) (Borrelia burgdorferi): nagB (O30564)
- Borreliella burgdorferi (strain ZS7) (Borrelia burgdorferi): nagB (B7J183; by sequence model)
- Brevibacillus brevis (strain 47 / JCM 6285 / NBRC 100599): nagB (C0ZJF8; by sequence model)
- Caenorhabditis elegans: T03F6.3 (Q9XVJ2; by similarity)
- Caldanaerobacter subterraneus subsp. tengcongensis (strain DSM 15242 / JCM 11007 / NBRC 100824 / MB4) (Thermoanaerobacter tengcongensis): nagB (Q8R5T0; by sequence model)
- Candida albicans (strain SC5314 / ATCC MYA-2876) (Yeast): NAG1 (Q04802)
- Cellvibrio japonicus (strain Ueda107) (Pseudomonas fluorescens subsp. cellulosa): nagB (B3PBV0; by sequence model)
- Citrobacter koseri (strain ATCC BAA-895 / CDC 4225-83 / SGSC4696): nagB (A8AJE0; by sequence model)
- Clostridioides difficile (strain 630) (Peptoclostridium difficile): nagB (Q18AL0; by sequence model)
- Clostridium acetobutylicum (strain ATCC 824 / DSM 792 / JCM 1419 / IAM 19013 / LMG 5710 / NBRC 13948 / NRRL B-527 / VKM B-1787 / 2291 / W): nagB (Q97MK9; by sequence model)
- Clostridium beijerinckii (strain ATCC 51743 / NCIMB 8052) (Clostridium acetobutylicum): nagB (A6M241; by sequence model)
- Clostridium botulinum (strain 657 / Type Ba4): nagB (C3L2N7; by sequence model)
- Clostridium botulinum (strain ATCC 19397 / Type A): nagB (A7FX73; by sequence model)
- Clostridium botulinum (strain Alaska E43 / Type E3): nagB (B2V163; by sequence model)
- Clostridium botulinum (strain Eklund 17B / Type B): nagB (B2TL69; by sequence model)
- Clostridium botulinum (strain Hall / ATCC 3502 / NCTC 13319 / Type A): nagB (A5I5R9; by sequence model)
- Clostridium botulinum (strain Kyoto / Type A2): nagB (C1FV12; by sequence model)
- Clostridium botulinum (strain Langeland / NCTC 10281 / Type F): nagB (A7GH51; by sequence model)
- Clostridium botulinum (strain Loch Maree / Type A3): nagB (B1KZ07; by sequence model)
- Clostridium botulinum (strain Okra / Type B1): nagB (B1IKY4; by sequence model)
- Clostridium novyi (strain NT): nagB (A0PYW1; by sequence model)
- Clostridium perfringens (strain 13 / Type A): nagB (Q8XHP8; by sequence model)
- Clostridium perfringens (strain ATCC 13124 / DSM 756 / JCM 1290 / NCIMB 6125 / NCTC 8237 / Type A): nagB (Q0TML8; by sequence model)
- Clostridium perfringens (strain SM101 / Type A): nagB (Q0SQB4; by sequence model)
- Clostridium tetani (strain Massachusetts / E88): nagB (Q890L6; by sequence model)
- Colwellia psychrerythraea (strain 34H / ATCC BAA-681) (Vibrio psychroerythus): nagB (Q487K8; by sequence model)
- Corynebacterium aurimucosum (strain ATCC 700975 / DSM 44827 / CIP 107346 / CN-1) (Corynebacterium nigricans): nagB (C3PJW6; by sequence model)
- Corynebacterium diphtheriae (strain ATCC 700971 / NCTC 13129 / Biotype gravis): nagB (Q6NJ91; by sequence model)
- Corynebacterium efficiens (strain DSM 44549 / YS-314 / AJ 12310 / JCM 11189 / NBRC 100395): nagB (Q8FMI6; by sequence model)
- Corynebacterium glutamicum (strain ATCC 13032 / DSM 20300 / JCM 1318 / BCRC 11384 / CCUG 27702 / LMG 3730 / NBRC 12168 / NCIMB 10025 / NRRL B-2784 / 534): nagB (Q8NMD4; by sequence model)
- Corynebacterium glutamicum (strain R): nagB (A4QH44; by sequence model)
- Corynebacterium kroppenstedtii (strain DSM 44385 / JCM 11950 / CIP 105744 / CCUG 35717): nagB (C4LL80; by sequence model)
- Corynebacterium urealyticum (strain ATCC 43042 / DSM 7109): nagB (B1VI88; by sequence model)
- Cronobacter sakazakii (strain ATCC BAA-894) (Enterobacter sakazakii): nagB (A7MQT6; by sequence model)
- Cutibacterium acnes (strain DSM 16379 / KPA171202) (Propionibacterium acnes): nagB (Q6AAI8; by sequence model)
- Dictyostelium discoideum (Social amoeba): gnpda1 (Q54XK9; by similarity)
- Drosophila melanogaster (Fruit fly): Gnpda (Q9VMP9; by similarity)
- Drosophila pseudoobscura pseudoobscura (Fruit fly): Gnpda (Q29NT9; by similarity)
- Edwardsiella ictaluri (strain 93-146): nagB (C5BGA6; by sequence model)
- Enterobacter sp. (strain 638): nagB (A4W844; by sequence model)
- Enterococcus faecalis (strain ATCC 700802 / V583): nagB (P59687; by sequence model)
- Erwinia tasmaniensis (strain DSM 17950 / CFBP 7177 / CIP 109463 / NCPPB 4357 / Et1/99): nagB (B2VBN5; by sequence model)
- Escherichia coli (strain 55989 / EAEC): nagB (B7L9L4; by sequence model)
- Escherichia coli (strain ATCC 8739 / DSM 1576 / NBRC 3972 / NCIMB 8545 / WDCM 00012 / Crooks): nagB (B1IY50; by sequence model)
- Escherichia coli (strain K12 / DH10B): nagB (B1X6L1; by sequence model)
- Escherichia coli (strain K12 / MC4100 / BW2952): nagB (C4ZWF4; by sequence model)
- Escherichia coli (strain SE11): nagB (B6HYN6; by sequence model)
- Escherichia coli (strain SMS-3-5 / SECEC): nagB (B1LLC0; by sequence model)
- Escherichia coli (strain UTI89 / UPEC): nagB (Q1REP9; by sequence model)
- Escherichia coli O127:H6 (strain E2348/69 / EPEC): nagB (B7UKV0; by sequence model)
- Escherichia coli O139:H28 (strain E24377A / ETEC): nagB (A7ZJ60; by sequence model)
- Escherichia coli O157:H7: nagB (P0A760)
- Escherichia coli O157:H7 (strain EC4115 / EHEC): nagB (B5YQM0; by sequence model)
- Escherichia coli O17:K52:H18 (strain UMN026 / ExPEC): nagB (B7N9S4; by sequence model)
- Escherichia coli O1:K1 / APEC: nagB (A1A8T7; by sequence model)
- Escherichia coli O45:K1 (strain S88 / ExPEC): nagB (B7MFT4; by sequence model)
- Escherichia coli O6:H1 (strain CFT073 / ATCC 700928 / UPEC): nagB (Q8FJX7; by sequence model)
- Escherichia coli O6:K15:H31 (strain 536 / UPEC): nagB (Q0TK13; by sequence model)
- Escherichia coli O7:K1 (strain IAI39 / ExPEC): nagB (B7NMM9; by sequence model)
- Escherichia coli O8 (strain IAI1): nagB (B7M5J6; by sequence model)
- Escherichia coli O81 (strain ED1a): nagB (B7MPI3; by sequence model)
- Escherichia coli O9:H4 (strain HS): nagB (A7ZXT7; by sequence model)
- Escherichia fergusonii (strain ATCC 35469 / DSM 13698 / CCUG 18766 / IAM 14443 / JCM 21226 / LMG 7866 / NBRC 102419 / NCTC 12128 / CDC 0568-73): nagB (B7LKT5; by sequence model)
- Exiguobacterium artemiae (strain DSM 17290 / CCUG 55495 / CIP 109462 / JCM 13490 / 255-15) (Exiguobacterium sibiricum): nagB (B1YJ30; by sequence model)
- Exiguobacterium sp. (strain ATCC BAA-1283 / AT1b): nagB (C4L2C5; by sequence model)
- Fusobacterium nucleatum subsp. nucleatum (strain ATCC 25586 / DSM 15643 / BCRC 10681 / CIP 101130 / JCM 8532 / KCTC 2640 / LMG 13131 / VPI 4355): nagB (Q8REG1; by sequence model)
- Geobacillus sp. (strain WCH70): nagB (C5D3L0; by sequence model)
- Giardia intestinalis (Giardia lamblia): GPI1 (O97439; by similarity); GPI2 (O97440; by similarity)
- Glaesserella parasuis serovar 5 (strain SH0165) (Haemophilus parasuis): nagB (B8F877; by sequence model)
- Haemophilus ducreyi (strain 35000HP / ATCC 700724): nagB (Q7VKN1; by sequence model)
- Haemophilus influenzae (strain 86-028NP): nagB (Q4QP46; by sequence model)
- Haemophilus influenzae (strain ATCC 51907 / DSM 11121 / KW20 / Rd): nagB (P44538)
- Haemophilus influenzae (strain PittEE): nagB (A5UB10; by sequence model)
- Hahella chejuensis (strain KCTC 2396): nagB (Q2S6X5; by sequence model)
- Halalkalibacterium halodurans (strain ATCC BAA-125 / DSM 18197 / FERM 7344 / JCM 9153 / C-125) (Bacillus halodurans): nagB (Q9KFQ8; by sequence model)
- Halothermothrix orenii (strain H 168 / OCM 544 / DSM 9562): nagB (B8D185; by sequence model)
- Histophilus somni (strain 129Pt) (Haemophilus somnus): nagB (Q0I4B9; by sequence model)
- Histophilus somni (strain 2336) (Haemophilus somnus): nagB (B0UUN2; by sequence model)
- Klebsiella pneumoniae subsp. pneumoniae (strain ATCC 700721 / MGH 78578): nagB (A6T6C1; by sequence model)
- Klebsiella variicola (strain 342) (Klebsiella pneumoniae): nagB (B5XZG9; by sequence model)
- Lachnoclostridium phytofermentans (strain ATCC 700394 / DSM 18823 / ISDg) (Clostridium phytofermentans): nagB (A9KIR8; by sequence model)
- Lacticaseibacillus paracasei (strain ATCC 334 / BCRC 17002 / CCUG 31169 / CIP 107868 / KCTC 3260 / NRRL B-441) (Lactobacillus paracasei): nagB (Q033M5; by sequence model)
- Lactiplantibacillus plantarum (strain ATCC BAA-793 / NCIMB 8826 / WCFS1) (Lactobacillus plantarum): nagB (Q88ZS6; by sequence model)
- Lactobacillus acidophilus (strain ATCC 700396 / NCK56 / N2 / NCFM): nagB (Q5FHT1; by sequence model)
- Lactobacillus delbrueckii subsp. bulgaricus (strain ATCC 11842 / DSM 20081 / BCRC 10696 / JCM 1002 / NBRC 13953 / NCIMB 11778 / NCTC 12712 / WDCM 00102 / Lb 14): nagB (Q1G817; by sequence model)
- Lactobacillus delbrueckii subsp. bulgaricus (strain ATCC BAA-365 / Lb-18): nagB (Q047I3; by sequence model)
- Lactobacillus helveticus (strain DPC 4571): nagB (A8YTN8; by sequence model)
- Lactobacillus johnsonii (strain CNCM I-12250 / La1 / NCC 533): nagB (Q74HC4; by sequence model)
- Lactococcus lactis subsp. cremoris (strain MG1363): nagB (A2RJR7; by sequence model)
- Lactococcus lactis subsp. cremoris (strain SK11): nagB (Q02Y08; by sequence model)
- Lactococcus lactis subsp. lactis (strain IL1403) (Streptococcus lactis): nagB (Q9CFA8; by sequence model)
- Latilactobacillus sakei subsp. sakei (strain 23K) (Lactobacillus sakei subsp. sakei): nagB (Q38YK9; by sequence model)
- Leuconostoc citreum (strain KM20): nagB (B1MX39; by sequence model)
- Leuconostoc mesenteroides subsp. mesenteroides (strain ATCC 8293 / DSM 20343 / BCRC 11652 / CCM 1803 / JCM 6124 / NCDO 523 / NBRC 100496 / NCIMB 8023 / NCTC 12954 / NRRL B-1118 / 37Y): nagB (Q03Z95; by sequence model)
- Ligilactobacillus salivarius (strain UCC118) (Lactobacillus salivarius): nagB (Q1WS60; by sequence model)
- Limosilactobacillus reuteri (strain DSM 20016) (Lactobacillus reuteri): nagB (A5VKB2; by sequence model)
- Listeria innocua serovar 6a (strain ATCC BAA-680 / CLIP 11262): nagB (Q92D64; by sequence model)
- Listeria monocytogenes serotype 4a (strain HCC23): nagB (B8DEH8; by sequence model)
- Listeria monocytogenes serotype 4b (strain CLIP80459): nagB (C1L1M8; by sequence model)
- Listeria monocytogenes serotype 4b (strain F2365): nagB (Q721K9; by sequence model)
- Listeria monocytogenes serovar 1/2a (strain ATCC BAA-679 / EGD-e): nagB (Q8Y8E7; by sequence model)
- Listeria welshimeri serovar 6b (strain ATCC 35897 / DSM 20650 / CCUG 15529 / CIP 8149 / NCTC 11857 / SLCC 5334 / V8): nagB (A0AH75; by sequence model)
- Lysinibacillus sphaericus (Bacillus sphaericus): nagB (P59686)
- Lysinibacillus sphaericus (strain C3-41): nagB (B1HUU8; by sequence model)
- Malacoplasma penetrans (strain HF-2) (Mycoplasma penetrans): nagB (Q8EWM7; by sequence model)
- Mannheimia succiniciproducens (strain KCTC 0769BP / MBEL55E): nagB (Q65QE8; by sequence model)
- Maridesulfovibrio salexigens (strain ATCC 14822 / DSM 2638 / NCIMB 8403 / VKM B-1763) (Desulfovibrio salexigens): nagB (C6C0A2; by sequence model)
- Marinomonas sp. (strain MWYL1): nagB (A6VVU9; by sequence model)
- Mesocricetus auratus (Golden hamster): GNPDA1 (Q64422; physiological direction left-to-right and right-to-left; by similarity)
- Mus musculus (Mouse): Gnpda1 (O88958; physiological direction left-to-right and right-to-left; by similarity); Gnpda2 (Q9CRC9; physiological direction left-to-right and right-to-left; by similarity)
- Mycolicibacterium smegmatis (strain ATCC 700084 / mc(2)155) (Mycobacterium smegmatis): nagB (A0QU88; by sequence model)
- Mycoplasma mycoides subsp. mycoides SC (strain CCUG 32753 / NCTC 10114 / PG1): nagB (Q6MSF4; by sequence model)
- Mycoplasmopsis pulmonis (strain UAB CTIP) (Mycoplasma pulmonis): nagB (Q98QJ9; by sequence model)
- Oceanobacillus iheyensis (strain DSM 14371 / CIP 107618 / JCM 11309 / KCTC 3954 / HTE831): nagB (Q8ESL6; by sequence model)
- Oenococcus oeni (strain ATCC BAA-331 / PSU-1): nagB (Q04G36; by sequence model)
- Parabacteroides distasonis (strain ATCC 8503 / DSM 20701 / CIP 104284 / JCM 5825 / NCTC 11152): nagB (A6LHV2; by sequence model)
- Pasteurella multocida (strain Pm70): nagB (Q9CMF4; by sequence model)
- Pectobacterium atrosepticum (strain SCRI 1043 / ATCC BAA-672) (Erwinia carotovora subsp. atroseptica): nagB (Q6D7J9; by sequence model)
- Pectobacterium carotovorum subsp. carotovorum (strain PC1): nagB (C6DBY4; by sequence model)
- Pediococcus pentosaceus (strain ATCC 25745 / CCUG 21536 / LMG 10740 / 183-1w): nagB (Q03H91; by sequence model)
- Phocaeicola vulgatus (strain ATCC 8482 / DSM 1447 / JCM 5826 / CCUG 4940 / NBRC 14291 / NCTC 11154) (Bacteroides vulgatus): nagB (A6L7Q8; by sequence model)
- Photorhabdus laumondii subsp. laumondii (strain DSM 15139 / CIP 105565 / TT01) (Photorhabdus luminescens subsp. laumondii): nagB (Q7MB61; by sequence model)
- Pongo abelii (Sumatran orangutan) (Pongo pygmaeus abelii): GNPDA1 (Q5R8T8; physiological direction left-to-right and right-to-left; by similarity)
- Porphyromonas gingivalis (strain ATCC 33277 / DSM 20709 / CIP 103683 / JCM 12257 / NCTC 11834 / 2561): nagB (B2RJ01; by sequence model)
- Porphyromonas gingivalis (strain ATCC BAA-308 / W83): nagB (Q7MW43; by sequence model)
- Proteus mirabilis (strain HI4320): nagB (B4ESJ0; by sequence model)
- Pseudarthrobacter chlorophenolicus (strain ATCC 700700 / DSM 12829 / CIP 107037 / JCM 12360 / KCTC 9906 / NCIMB 13794 / A6) (Arthrobacter chlorophenolicus): nagB (B8HAX3; by sequence model)
- Pseudoalteromonas translucida (strain TAC 125): nagB (Q3ID09; by sequence model)
- Psychromonas ingrahamii (strain DSM 17664 / CCUG 51855 / 37): nagB (A1SS81; by sequence model)
- Rhodococcus jostii (strain RHA1): nagB (Q0SGH6; by sequence model)
- Rhodococcus opacus (strain B4): nagB (C1AW66; by sequence model)
- Rhodopirellula baltica (strain DSM 10527 / NCIMB 13988 / SH1): nagB (Q7UVM5; by sequence model)
- Salmonella agona (strain SL483): nagB (B5EZC1; by sequence model)
- Salmonella arizonae (strain ATCC BAA-731 / CDC346-86 / RSK2980): nagB (A9MKA9; by sequence model)
- Salmonella choleraesuis (strain SC-B67): nagB (Q57RQ0; by sequence model)
- Salmonella dublin (strain CT_02021853): nagB (B5FNB9; by sequence model)
- Salmonella enteritidis PT4 (strain P125109): nagB (B5QWC8; by sequence model)
- Salmonella gallinarum (strain 287/91 / NCTC 13346): nagB (B5R824; by sequence model)
- Salmonella heidelberg (strain SL476): nagB (B4TB82; by sequence model)
- Salmonella newport (strain SL254): nagB (B4SYN7; by sequence model)
- Salmonella paratyphi A (strain AKU_12601): nagB (B5BCC5; by sequence model)
- Salmonella paratyphi A (strain ATCC 9150 / SARB42): nagB (Q5PCH6; by sequence model)
- Salmonella paratyphi B (strain ATCC BAA-1250 / SPB7): nagB (A9MUG8; by sequence model)
- Salmonella paratyphi C (strain RKS4594): nagB (C0PWA5; by sequence model)
- Salmonella schwarzengrund (strain CVM19633): nagB (B4TPZ8; by sequence model)
- Salmonella typhi: nagB (Q8Z8G0; by sequence model)
- Salmonella typhimurium (strain LT2 / SGSC1412 / ATCC 700720): nagB (Q8ZQX7; by sequence model)
- Serratia proteamaculans (strain 568): nagB (A8GB41; by sequence model)
- Shewanella halifaxensis (strain HAW-EB4): nagB (B0TTP5; by sequence model)
- Shewanella loihica (strain ATCC BAA-1088 / PV-4): nagB (A3QB39; by sequence model)
- Shewanella sediminis (strain HAW-EB3): nagB (A8FRI2; by sequence model)
- Shewanella woodyi (strain ATCC 51908 / MS32): nagB (B1KFS0; by sequence model)
- Shigella boydii serotype 18 (strain CDC 3083-94 / BS512): nagB (B2TU53; by sequence model)
- Shigella boydii serotype 4 (strain Sb227): nagB (Q324M6; by sequence model)
- Shigella dysenteriae serotype 1 (strain Sd197): nagB (Q32IQ2; by sequence model)
- Shigella flexneri: nagB (P59688; by sequence model)
- Shigella flexneri serotype 5b (strain 8401): nagB (Q0T6S6; by sequence model)
- Shigella sonnei (strain Ss046): nagB (Q3Z4C2; by sequence model)
- Shouchella clausii (strain KSM-K16) (Alkalihalobacillus clausii): nagB (Q5WHY0; by sequence model)
- Staphylococcus aureus (strain COL): nagB (Q5HIA6; by sequence model)
- Staphylococcus aureus (strain JH1): nagB (A6TZ46; by sequence model)
- Staphylococcus aureus (strain JH9): nagB (A5IQC3; by sequence model)
- Staphylococcus aureus (strain MRSA252): nagB (Q6GJA0; by sequence model)
- Staphylococcus aureus (strain MSSA476): nagB (Q6GBR8; by sequence model)
- Staphylococcus aureus (strain MW2): nagB (P65513; by sequence model)
- Staphylococcus aureus (strain Mu3 / ATCC 700698): nagB (A7WZ06; by sequence model)
- Staphylococcus aureus (strain Mu50 / ATCC 700699): nagB (P65512; by sequence model)
- Staphylococcus aureus (strain N315): nagB (P99125; by sequence model)
- Staphylococcus aureus (strain NCTC 8325 / PS 47): nagB (Q2G0K8; by sequence model)
- Staphylococcus aureus (strain Newman): nagB (A6QEM2; by sequence model)
- Staphylococcus aureus (strain USA300 / TCH1516): nagB (A8YZR7; by sequence model)
- Staphylococcus aureus (strain USA300): nagB (Q2FJ71; by sequence model)
- Staphylococcus aureus (strain bovine RF122 / ET3-1): nagB (Q2YS95; by sequence model)
- Staphylococcus epidermidis (strain ATCC 12228 / FDA PCI 1200): nagB (Q8CTR3; by sequence model)
- Staphylococcus epidermidis (strain ATCC 35984 / DSM 28319 / BCRC 17069 / CCUG 31568 / BM 3577 / RP62A): nagB (Q5HRH8; by sequence model)
- Staphylococcus haemolyticus (strain JCSC1435): nagB (Q4L9T8; by sequence model)
- Staphylococcus saprophyticus subsp. saprophyticus (strain ATCC 15305 / DSM 20229 / NCIMB 8711 / NCTC 7292 / S-41): nagB (Q49VB6; by sequence model)
- Streptococcus agalactiae serotype III (strain NEM316): nagB (P65514; by sequence model)
- Streptococcus agalactiae serotype Ia (strain ATCC 27591 / A909 / CDC SS700): nagB (Q3K1Q7; by sequence model)
- Streptococcus agalactiae serotype V (strain ATCC BAA-611 / 2603 V/R): nagB (P65515; by sequence model)
- Streptococcus equi subsp. equi (strain 4047): nagB (C0M970; by sequence model)
- Streptococcus equi subsp. zooepidemicus (strain H70): nagB (C0MCU1; by sequence model)
- Streptococcus equi subsp. zooepidemicus (strain MGCS10565): nagB (B4U206; by sequence model)
- Streptococcus gordonii (strain Challis / ATCC 35105 / BCRC 15272 / CH1 / DL1 / V288): nagB (A8AYK4; by sequence model)
- Streptococcus mutans serotype c (strain ATCC 700610 / UA159): nagB (Q8DV70; by sequence model)
- Streptococcus pneumoniae (strain 70585): nagB (C1C814; by sequence model)
- Streptococcus pneumoniae (strain ATCC 700669 / Spain 23F-1): nagB (B8ZKX4; by sequence model)
- Streptococcus pneumoniae (strain ATCC BAA-255 / R6): nagB (Q8DPA1; by sequence model)
- Streptococcus pneumoniae (strain Hungary19A-6): nagB (B1ICL5; by sequence model)
- Streptococcus pneumoniae (strain JJA): nagB (C1CF03; by sequence model)
- Streptococcus pneumoniae (strain P1031): nagB (C1CLC3; by sequence model)
- Streptococcus pneumoniae (strain Taiwan19F-14): nagB (C1CQU2; by sequence model)
- Streptococcus pneumoniae serotype 19F (strain G54): nagB (B5E5S3; by sequence model)
- Streptococcus pneumoniae serotype 2 (strain D39 / NCTC 7466): nagB (Q04JT5; by sequence model)
- Streptococcus pneumoniae serotype 4 (strain ATCC BAA-334 / TIGR4): nagB (Q97Q16; by sequence model)
- Streptococcus pyogenes serotype M1: nagB (Q99Z50; by sequence model)
- Streptococcus pyogenes serotype M18 (strain MGAS8232): nagB (Q8P0E0; by sequence model)
- Streptococcus pyogenes serotype M3 (strain ATCC BAA-595 / MGAS315): nagB (P0DC66; by sequence model)
- Streptococcus pyogenes serotype M3 (strain SSI-1): nagB (P0DC67; by sequence model)
- Streptococcus pyogenes serotype M49 (strain NZ131): nagB (B5XM45; by sequence model)
- Streptococcus pyogenes serotype M5 (strain Manfredo): nagB (A2RDX6; by sequence model)
- Streptococcus pyogenes serotype M6 (strain ATCC BAA-946 / MGAS10394): nagB (Q5XBG4; by sequence model)
- Streptococcus sanguinis (strain SK36): nagB (A3CLX4; by sequence model)
- Streptococcus suis (strain 05ZYH33): nagB (A4VU11; by sequence model)
- Streptococcus suis (strain 98HAH33): nagB (A4W0A3; by sequence model)
- Streptococcus thermophilus (strain ATCC BAA-491 / LMD-9): nagB (Q03LS1; by sequence model)
- Streptococcus uberis (strain ATCC BAA-854 / 0140J): nagB (B9DWG4; by sequence model)
- Streptomyces avermitilis (strain ATCC 31267 / DSM 46492 / JCM 5070 / NBRC 14893 / NCIMB 12804 / NRRL 8165 / MA-4680): nagB (P59689; by sequence model)
- Streptomyces coelicolor (strain ATCC BAA-471 / A3(2) / M145): nagB (Q9K487; by sequence model)
- Thermoanaerobacter pseudethanolicus (strain ATCC 33223 / 39E) (Clostridium thermohydrosulfuricum): nagB (B0K934; by sequence model)
- Thermoanaerobacter sp. (strain X514): nagB (B0K0J7; by sequence model)
- Tolumonas auensis (strain DSM 9187 / NBRC 110442 / TA 4): nagB (C4L889; by sequence model)
- Treponema denticola (strain ATCC 35405 / DSM 14222 / CIP 103919 / JCM 8153 / KCTC 15104): nagB (Q73QV6; by sequence model)
- Vibrio atlanticus (strain LGP32) (Vibrio splendidus (strain Mel32)): nagB (B7VTI0; by sequence model)
- Vibrio campbellii (strain ATCC BAA-1116): nagB (A7N5W3; by sequence model)
- Vibrio cholerae serotype O1 (strain ATCC 39315 / El Tor Inaba N16961): nagB (Q9KKS5; by sequence model)
- Vibrio cholerae serotype O1 (strain ATCC 39541 / Classical Ogawa 395 / O395): nagB (A5F125; by sequence model)
- Vibrio cholerae serotype O1 (strain M66-2): nagB (C3LWT7; by sequence model)
- Vibrio parahaemolyticus serotype O3:K6 (strain RIMD 2210633): nagB (Q87K60; by sequence model)
- Vibrio vulnificus (strain CMCP6): nagB (Q8D4T9; by sequence model)
- Vibrio vulnificus (strain YJ016): nagB (Q7MGE1; by sequence model)
- Xenopus laevis (African clawed frog): gnpda2 (Q6PA43; by similarity)
- Xenopus tropicalis (Western clawed frog) (Silurana tropicalis): gnpda2 (A4IHW6; by similarity)
- Yersinia enterocolitica serotype O:8 / biotype 1B (strain NCTC 13174 / 8081): nagB (A1JQE8; by sequence model)
- Yersinia pestis: nagB (Q8ZDE1; by sequence model)
- Yersinia pestis (strain Pestoides F): nagB (A4TNY0; by sequence model)
- Yersinia pestis bv. Antiqua (strain Angola): nagB (A9R7S4; by sequence model)
- Yersinia pestis bv. Antiqua (strain Antiqua): nagB (Q1C537; by sequence model)
- Yersinia pestis bv. Antiqua (strain Nepal516): nagB (Q1CKN7; by sequence model)
- Yersinia pseudotuberculosis serotype I (strain IP32953): nagB (Q66DC7; by sequence model)
- Yersinia pseudotuberculosis serotype IB (strain PB1/+): nagB (B2K8A2; by sequence model)
- Yersinia pseudotuberculosis serotype O:1b (strain IP 31758): nagB (A7FKU3; by sequence model)
- Yersinia pseudotuberculosis serotype O:3 (strain YPIII): nagB (B1JG88; by sequence model)

Literature: PMID:16199574

Enzyme classification: EC 3.5.99.6, glucosamine-6-phosphate deaminase
Gene Ontology function: GO:0004342 glucosamine-6-phosphate deaminase activity
Cross-references: Reactome R-HSA-6799604.5; EcoCyc GLUCOSAMINE-6-P-DEAMIN-RXN; MetaCyc GLUCOSAMINE-6-P-DEAMIN-RXN; KEGG R00765
Rhea entry RHEA:12172.
